Organism: Rattus norvegicus

Ligands in cell-cell communication lists:
- Nrxn1 (Neurexin-1): listed by ConnectomeDB2025; PMID 17042500, 33758193
- Ptprd: listed by ConnectomeDB2025; inferred from the human pair; PMID 33758193

Receptor: Nlgn3
Protein name: Neuroligin-3